DTNBP1
Organism: Homo sapiens

Complexes listed under this subunit:
DTNBP1-TRIM32 complex: TRIM32, DTNBP1 [CORUM; PMID 19349376]
dysbindin-Snapin-BLOS2 complex: SNAPIN, BLOC1S2, DTNBP1 [CORUM; PMID 22203680]
HT_DM_Cluster138: SNAPIN, BLOC1S2, BORCS5, DTNBP1, DBNDD2, DBNDD1 [Compleat; PMID 22036573]
BLOC-1 complex: SNAPIN, BLOC1S1, BLOC1S3, BLOC1S2, BLOC1S5, DTNBP1, BLOC1S6 [Compleat; PMID 16385460, 15102850]
Dysbindin-pallidin-muted-beta-dystrobrevin complex: DTNB, BLOC1S5, DTNBP1, BLOC1S6, DTNA [Compleat; PMID 12923531]
BLOC1-BLOC2 complex: SNAPIN, BLOC1S1, BLOC1S3, BLOC1S2, HPS6, BLOC1S5, HPS3, DTNBP1, BLOC1S4, BLOC1S6, HPS5 [CORUM, Compleat; PMID 16837549]
BLOC-1: SNAPIN, BLOC1S1, BLOC1S3, BLOC1S2, BLOC1S5, DTNBP1, BLOC1S4, BLOC1S6 [CORUM, Compleat, ComplexPortal, SIGNOR; PMID 14755292, 15102850, 22203680]
BLOC-1 (biogenesis of lysosome-related organelles complex 1): SNAPIN, BLOC1S1, BLOC1S3, BLOC1S2, BLOC1S5, RDH5, DTNBP1, BLOC1S4, BLOC1S6 [Compleat; PMID 15102850]